Reaction: UDP-N-acetyl-D-glucosamine + G00025 <=> UDP + G00209
KEGG reaction R05901

[Equation]
UDP-N-acetyl-D-glucosamine + G00025 <=> UDP + G00209

[Enzymes]
- beta-1,3-galactosyl-O-glycosyl-glycoprotein beta-1,3-N-acetylglucosaminyltransferase (EC 2.4.1.146)

[Orthologs]
- beta-1,3-N-acetylglucosaminyltransferase 3 (B3GNT3, K07970): human B3GNT3

[Comment]
- Same as: R04636

[Cross-references]
- RHEA: 56223 56227
